Pentose phosphate pathway in Protochlamydia amoebophila (strain UWE25)

Class: Carbohydrate degradation

Sub-pathway: D-ribose 5-phosphate from D-ribulose 5-phosphate (non-oxidative stage)
Step 1 of 1: Ribose-5-phosphate isomerase A, gene rpiA (pc1175), UniProt Q6MC00, EC 5.3.1.6
  aldehydo-D-ribose 5-phosphate = D-ribulose 5-phosphate [RHEA:14657]
  Function: Catalyzes the reversible conversion of ribose-5-phosphate to ribulose 5-phosphate.
  Evidence for the pathway: by sequence model

Sub-pathway: D-glyceraldehyde 3-phosphate and beta-D-fructose 6-phosphate from D-ribose 5-phosphate and D-xylulose 5-phosphate (non-oxidative stage)
Step 2 of 3: Transaldolase, gene tal (pc1691), UniProt Q6MAI4, EC 2.2.1.2
  D-sedoheptulose 7-phosphate + D-glyceraldehyde 3-phosphate = D-erythrose 4-phosphate + beta-D-fructose 6-phosphate [RHEA:17053]
  Location: Cytoplasm
  Function: Transaldolase involved in the non-oxidative phase in the pentose phosphate pathway. Catalyzes the reversible conversion of sedoheptulose-7-phosphate and D-glyceraldehyde 3-phosphate into erythrose-4-phosphate and beta-D-fructose 6-phosphate. Transaldolase is important for the balance of metabolites in the pentose-phosphate pathway.
  Evidence for the pathway: by sequence model
